mouse_ORN_whole_cell_osc_ModelDB.ode (SBML model, repository matthiaskoenig/sbmlutils)

XPP model
This model was converted from XPP ode format to SBML using sbmlutils-0.1.5a6.
#D.P.Dougherty 2010 #Spiking model of mouse ORN #This is a multi-scale extension of the model in Dougherty et al 2005. PNAS 102(30):10415-10420 #which includes cilium, dendrite, and soma compartments. # #The XPP file is configured to demonstrate the slow transduction current #and fast action potential generation during a prolonged odorant presentation #
#Alphabetically sorted listing of all model parameters (descriptions given below).
param cap=0.0035 param cc1lin=2.6 param cc2=40.231 param ck1lin=40 param ck2=2.412 param clmax=0.8294 param cnmax=3.6417 param ef=7.832 param gl=15.4267 param hmc1=1.5965 param hmc2=7.6415 param inf=1.4654 param inhmax=0.98 param k1=2.2748 param k2lin=42.0896 param kI=16.5304 param kinh=1.3875 param kinhcng=0.2242 param n1=5.6384 param n2=3.4161 param ninh=8.4067 param ninhcng=0.6306 param pd=7.3132 param r1=9.4574 param r2=12.5485 param smax=63.0987 param vcl=-7.3248 param vcng=0.4641 param vl=-69.6653
#Spiking aspect of the model -- dendrite and soma parameters. param ge1=70.244 param ge2=20.245 param tau_soma=6100 param epsilon=0.09 param beta=0.092 param beta_cap=0.95 param cap_max=400.5 param cap_off=-75.01 param gamma=43.92 param VSspike=-58.23 param VSamp=14.36 param vd=0.05
#cap #Capacitance of ORN ciliary membrane# nF #cc1lin #Rate at which Ca2+ associates with CaM to form CaCaM # s^-1 #cc2 #Rate at which CaCaM dissociates to Ca2+ and CaM # s^-1 #ck1lin #Rate at which CaCaM activates CaMK # s^-1 #ck2 #Rate at which active CaMK deactivates # s^-1 #clmax #Maximal conductance of ANO2 Cl(Ca) channels # nS #cnmax #Maximal conductance of CNG channels # nS #ef #Maximum calcium efflux (assumed sodium & potassium independent) #s^-1 #gl #Maximum leak (generic) conductance # nS #hmc1 #Concentration of cAMP needed to achieve half-maximal activation (K1/2) of the CNG channel # uM #hmc2 #Concentration of Ca2+ needed to achieve half-maximal activation (K1/2) of the Cl(Ca) channel| # uM #inf #Net calcium inward flux via CNG channel # uM*pC^-1 #inhmax #Maximum inhibition of CNG by CaCAM # unitless #k1 #Receptor affinity for ligand # (um*s)^-1 #k2lin #Rate of G-protein activation per bound receptor complex # s^-1 #kinh #Concentration of aCaMK needed for half-maximal inhibition (IC50) of cAMP production # uM #kinhcng #Concentration of CaCaM needed for half-maximal inhibition of the CNG channel # uM #n1 #Hill coefficient of the CNG channel activation function # unitless #n2 #Hill coefficient of the Cl(Ca) channel activation function # unitless #ninh #Steepness of the decreasing sigmoid representing aCaMK-mediated inhibition of cAMP synthesis # unitless #ninhcng #Steepness of the sigmoid inhcng representing inhibition of CNG channel by CaCaM # unitless #pd #Rate at which a cAMP molecule is degraded by phosphodiesterase # s^-1 #r1 #Rate of unbinding of odorant from receptor # s^-1 #r2 #Rate at which a G-protein becomes deactivate rate # s^-1 #smax #Maximal (uninhibited) rate of cAMP production by adenylyl cyclase per active G-protein # uM*s^-1 #vcl #Reversal potential of Cl(Ca) channels # mV #vcng #Reversal potential of CNG channels # mV #vl #Effective reversal potential for leak current # mV #ge1 #Coupling strength between cilia and dendrite compartments # s^-1 #ge2 #Coupling strength between dendrite and soma compartments # mV^-1 #tau_soma #Relative time scale of soma to cilia dynamics #s^-1 #epsilon #Relative time scale of Na and K channel dynamics to voltage dynamics in soma #Unitless #beta #Sharpness of Na and K channel response to voltage # mV #beta_cap #Sharpness of soma capacitance dependence on voltage # mV #cap_max #Maximum soma capacitance # nF #cap_off #Voltage at which soma capacitance is half maximal #mV #gamma #Na and K channel activation rate (sets height of channel manifold) #unitless #VSspike #Reference voltage for action potentials by soma # mV #VSamp #Sharpness of soma voltage response #mV #vd #Diffusive dendritic voltage leak/loss. #s^-1
#Below here are non-physiological parameters related to the experimental design:
#Micromolar concentration of odorant at full concentration param ostim=100 #Sharpness of odorant plume param SHARPNESS=0.0001
%hv defines a "heaviside-like" pulse but with adjustable steepness parameter. %Use this to describe a smeared odorant plume reaching the neuron.
hv(x,s)=1/(1+exp(-x/s)) PULSE(t)=(hv(t-1,SHARPNESS) - hv(t-60,SHARPNESS)) OD(t) = ostim*PULSE(t)
#The vertebrate ORN model has 3 compartments i) Cilia, ii) Dendrite, and iii) Soma.
#### Cilia Compartment #### dbLR/dt = k1*OD(t)*(1-bLR)-r1*bLR daG/dt = k2lin*bLR*(1-aG) - r2*aG dcAMP/dt = (aG*smax)/(1 + ((CAMK/kinh)^ninh)) - pd*cAMP dCa/dt = inf*Icng(cAMP,Vcilia) - ef*Ca + (-cc1lin*Ca + cc2*CaCAM) dCaCAM/dt = cc1lin*Ca - cc2*CaCAM dCAMK/dt = ck1lin*CaCAM - ck2*CAMK dVcilia/dt = (1/cap)*(Icng(cAMP,Vcilia) + Icacl(Ca,Vcilia) + Il(Vcilia))
#### Dendrite Compartment #### dVdend/dt = ge1*(Vcilia-Vdend) - vd*Vdend
#### Soma Compartment #### dVsoma/dt = VOLTAGE(V(Vsoma),Vcilia,Vdend) dNaKXsoma/dt = tau_soma*(epsilon*(gamma*(1+tanh(V(Vsoma)/beta))-NaKXsoma))
Input(x,y) = ge2*(x-y) V(x) = (x-VSspike)/(0.5*VSamp) VOLTAGE(x,y,z) = tau_soma*(3*x - x^3 + 2 - NaKXsoma + Input(y,z))
inhcng(CaCAM) = 1+(inhmax-1)*((CaCAM^ninhcng)/(CaCAM^ninhcng + kinhcng^ninhcng))
#Current models: Icng(cAMP,Vcilia) = ((cnmax*cAMP^n1)/(cAMP^n1 + (inhcng(CaCAM)*hmc1)^n1))*(vcng-Vcilia) Icacl(Ca,Vcilia) = ((clmax*Ca^n2)/(Ca^n2 + hmc2^n2))*(vcl-Vcilia) Il(Vcilia) = gl*(vl-Vcilia) cap_soma(Vcilia) = cap_max*(1+tanh((cap_off-Vcilia)/beta_cap)) Isoma(x,y,z) = cap_soma(Vcilia)*VOLTAGE(x,y,z)
#These auxilliary functions simply model what is actually measured by suction pipette recording #from whole cell.
aux Icilia=-(Icng(cAMP,Vcilia) + Icacl(Ca,Vcilia)) aux WholeCell=Isoma(V(Vsoma),Vcilia,Vdend) -(Icng(cAMP,Vcilia) + Icacl(Ca,Vcilia)) aux Odorant=100*PULSE(t) #The number 100 is used above simply to give the odorant pulses a nice magnitude when plotted in the #same axes as the currrents. Unfortunately XPP does not have real double y-axis plots. #Anyway, at least you can see the odorant pulses now!
#Initial conditions. Note that we actually run the model to steady-state in the absence #of odorant for a second before simulation of the experiment. See T0 option below.
init bLR=1.e-8 init aG=1.e-8 init cAMP=1.e-8 init Ca=1.e-8 init CaCAM=1.e-8 init CAMK=1.e-8 init Vcilia=vl init Vdend=vl init Vsoma=vl init NaKXsoma=3.e-8
@ BUT=RunModel:ig,BUT=FitAxes:wf,MAXSTOR=8000000 @ meth=cvode,TOL=1e-5,ATOL=1e-5,T0=-1,DT=0.00001,DTMIN=0.0001,DTMAX=0.001 @ TOTAL=60.0,BOUND=1000000,XLO=0,XHI=60,YLO=-300,YHI=150 @ NPLOT=2,YP=WholeCell,YP2=Odorant
done
This file has been produced by sbmlutils.
Copyright © 2017 Matthias Koenig
Redistribution and use of any part of this model, with or without modification, are permitted provided that the following conditions are met:
Redistributions of this SBML file must retain the above copyright notice, this list of conditions and the following disclaimer.
Redistributions in a different form must reproduce the above copyright notice, this list of conditions and the following disclaimer in the documentation and/or other materials provided with the distribution.


Rules and equations
- d(blr)/dt = k1 * od(t, ostim, sharpness) * (1 - blr) - r1 * blr
- d(ag)/dt = k2lin * blr * (1 - ag) - r2 * ag
- d(camp)/dt = ag * smax / (1 + (camk / kinh)^ninh) - pd * camp
- d(ca)/dt = inf * icng(camp, vcilia, cacam, cnmax, hmc1, inhmax, kinhcng, n1, ninhcng, vcng) - ef * ca + (-cc1lin) * ca + cc2 * cacam
- d(cacam)/dt = cc1lin * ca - cc2 * cacam
- d(camk)/dt = ck1lin * cacam - ck2 * camk
- d(vcilia)/dt = 1 / cap * (icng(camp, vcilia, cacam, cnmax, hmc1, inhmax, kinhcng, n1, ninhcng, vcng) + icacl(ca, vcilia, clmax, hmc2, n2, vcl) + il(vcilia, gl, vl))
- d(vdend)/dt = ge1 * (vcilia - vdend) - vd * vdend
- d(vsoma)/dt = voltage(v(vsoma, vsamp, vsspike), vcilia, vdend, ge2, nakxsoma, tau_soma)
- d(nakxsoma)/dt = tau_soma * epsilon * (gamma * (1 + tanh(v(vsoma, vsamp, vsspike) / beta)) - nakxsoma)
- icilia = -(icng(camp, vcilia, cacam, cnmax, hmc1, inhmax, kinhcng, n1, ninhcng, vcng) + icacl(ca, vcilia, clmax, hmc2, n2, vcl))
- wholecell = isoma(v(vsoma, vsamp, vsspike), vcilia, vdend, beta_cap, cap_max, cap_off, ge2, nakxsoma, tau_soma, vcilia) - (icng(camp, vcilia, cacam, cnmax, hmc1, inhmax, kinhcng, n1, ninhcng, vcng) + icacl(ca, vcilia, clmax, hmc2, n2, vcl))
- odorant = 100 * pulse(t, sharpness)
- t = time

Functions
- max(x, y) = {x if x > y; otherwise y}
- min(x, y) = {x if x < y; otherwise y}
- heav(x) = {0 if x < 0; 0.5 if x = 0; 1 if x > 0; otherwise 0}
- mod(x, y) = {x - y * ceiling(x / y) if x < 0 xor y < 0; otherwise x - y * floor(x / y)}
- hv(x, s) = 1 / (1 + exp((-x) / s))
- pulse(t, sharpness) = hv(t - 1, sharpness) - hv(t - 60, sharpness)
- od(t, ostim, sharpness) = ostim * pulse(t, sharpness)
- input(x, y, ge2) = ge2 * (x - y)
- v(x, vsamp, vsspike) = (x - vsspike) / (0.5 * vsamp)
- voltage(x, y, z, ge2, nakxsoma, tau_soma) = tau_soma * (3 * x - x^3 + 2 - nakxsoma + input(y, z, ge2))
- inhcng(cacam, inhmax, kinhcng, ninhcng) = 1 + (inhmax - 1) * cacam^ninhcng / (cacam^ninhcng + kinhcng^ninhcng)
- icng(camp, vcilia, cacam, cnmax, hmc1, inhmax, kinhcng, n1, ninhcng, vcng) = cnmax * camp^n1 / (camp^n1 + (inhcng(cacam, ninhcng, kinhcng, inhmax) * hmc1)^n1) * (vcng - vcilia)
- icacl(ca, vcilia, clmax, hmc2, n2, vcl) = clmax * ca^n2 / (ca^n2 + hmc2^n2) * (vcl - vcilia)
- il(vcilia, gl, vl) = gl * (vl - vcilia)
- cap_soma(vcilia, beta_cap, cap_max, cap_off) = cap_max * (1 + tanh((cap_off - vcilia) / beta_cap))
- isoma(x, y, z, beta_cap, cap_max, cap_off, ge2, nakxsoma, tau_soma, vcilia) = cap_soma(vcilia, cap_off, cap_max, beta_cap) * voltage(x, y, z, ge2, nakxsoma, tau_soma)

Parameters
cap = 0.0035; cc1lin = 2.6; cc2 = 40.231; ck1lin = 40; ck2 = 2.412; clmax = 0.8294; cnmax = 3.6417; ef = 7.832; gl = 15.4267; hmc1 = 1.5965; hmc2 = 7.6415; inf = 1.4654
inhmax = 0.98; k1 = 2.2748; k2lin = 42.0896; ki = 16.5304; kinh = 1.3875; kinhcng = 0.2242; n1 = 5.6384; n2 = 3.4161; ninh = 8.4067; ninhcng = 0.6306; pd = 7.3132; r1 = 9.4574
r2 = 12.5485; smax = 63.0987; vcl = -7.3248; vcng = 0.4641; vl = -69.6653; ge1 = 70.244; ge2 = 20.245; tau_soma = 6100; epsilon = 0.09; beta = 0.092; beta_cap = 0.95; cap_max = 400.5
cap_off = -75.01; gamma = 43.92; vsspike = -58.23; vsamp = 14.36; vd = 0.05; ostim = 100; sharpness = 0.0001; blr = 1e-08; ag = 1e-08; camp = 1e-08; ca = 1e-08; cacam = 1e-08
camk = 1e-08; vcilia = 0; vdend = 0; vsoma = 0; nakxsoma = 3e-08

Initial assignments
- vcilia = vl
- vdend = vl
- vsoma = vl